Crosstalk between neutrophil extracellular traps and immune regulation: insights into pathobiology and therapeutic implications of transfusion-related acute lung injury
Crosstalk between neutrophil extracellular traps and immune regulation: insights into pathobiology and therapeutic implications of transfusion-related acute lung injury. Yi Liu, et al. Front Immunol. 2023;14:1324021. PMC10755469, F2

NETs formation and its intrinsic immune regulation of NETs formation. (A) NETs formation and the inflammatory pathway intrinsic to neutrophils. NADPH or mitochondrial ROS stimulates the sequential activation of neutrophil MPO and NE, followed by NE entering intranucleus to cleave histones, combined with histone citrullination of PAD 4 promoting chromatin decondensation. Subsequently, under the pore-forming action of GSDMD, the DNA network within the nucleus binds a variety of proteins to release into the extracellular cell. This process is usually affected by the cGAS, NLRP 3 signaling pathway. (B) The glucose metabolism in neutrophils. In the resting state, glycolysis is the primary way neutrophils acquire energy, where activated glycolysis is enhanced and a larger fraction of glucose enters the pentose phosphate pathway to support the ROS required to produce respiratory burst and NETs.

Candidate Homo sapiens genes, from OCR of the figure and alias matching: NLRP3, MPO, GSDMD, G6PD, GPI, CGAS
